Reaction: 1,2-Diacyl-sn-glycerol(16:0/16:1(9Z)) + (6Z,9Z,12Z)-octadecatrienoyl-CoA = Triacylglycerol (16:0/16:1(9Z)/18:3(6Z,9Z,12Z)) + CoA
Not balanced or not checked.

The same reaction in each source database:
- BiGG: Coenzyme A + Triacylglycerol (16:0/16:1(9Z)/18:3(6Z,9Z,12Z)) = Gamma-linolenoyl-CoA + 1,2-Diacyl-sn-glycerol(16:0/16:1(9Z))

Names: Acyl-CoA: diacylglycerol acyltransferase (16:0/16:1(9Z)/18:3(6Z,9Z,12Z))

Source identifiers: BiGG ACOADAGAT_PALM_HDE_GLNA_c
MetaNetX MNXR154320
